Reaction: beta-lactam (CHEBI:35627) + water (CHEBI:15377) => substituted beta-amino acids (CHEBI:33705)

Catalytic residues:
- Tyr212 (Tyr191 in PDB 1sml chain A, CATH 3.60.15.10): electrostatic stabiliser, hydrogen bond donor
- His105 (His84 in PDB 1sml chain A, CATH 3.60.15.10): metal ligand
- His181 (His160 in PDB 1sml chain A, CATH 3.60.15.10): metal ligand
- His107 (His86 in PDB 1sml chain A, CATH 3.60.15.10): metal ligand
- Asp109 (Asp88 in PDB 1sml chain A, CATH 3.60.15.10): metal ligand
- His110 (His89 in PDB 1sml chain A, CATH 3.60.15.10): metal ligand
- His246 (His225 in PDB 1sml chain A, CATH 3.60.15.10): metal ligand

Mechanism proposal 1 (rating 3 of 3): In this mechanism, the Zn1 polarises the substrate carbonyl to activate the group as an electrophile. A hydroxide ion bridges the zinc ions. This is nucleophilic and attacks the substrate carbonyl. The tetrahedral transition state is stabilised by Zn1, a helix dipole and Tyr 191. The substrate ring amide is cleaved, with the nitrogen leaving as an anion, stabilised by Zn2 acting as a superacid. The other end of the amide is a carboxylic acid. Finally, a water molecule, acidified by the zinc ions, protonates the nitroanion. The resulting hydroxide can be nucleophilic in the next catalytic cycle.
Step 1. Zinc activated water initiates a nucleophilic attack on the carbonyl of the beta-lactam ring, forming a tetrahedral transition state that is stabilised by Tyr191, before collapsing back to break the C-N bond.
Step 2. The negatively charged nitrogen group deprotonates an incoming water molecule.
Chemical components: intermediate terminated, overall product formed, bimolecular nucleophilic substitution, decyclisation, overall reactant used, intermediate formation, proton transfer
References: (PMID:17691780); (PMID:9811546)

Mechanism proposal 2 (rating 2 of 3): In this mechanism, the Zn1 polarises the substrate carbonyl to activate the group as an electrophile. A hydroxide ion bridges the zinc ions. This is nucleophilic and attacks the substrate carbonyl forming a tetrahedral intermediate that is stabilised by Zn1, a helix dipole and Tyr 191. The intermediate collapses and the substrate ring amide is cleaved, with the nitrogen leaving as an anion and reprotonating from a water molecule, acidified by the zinc ions. The resulting hydroxide can be nucleophilic in the next catalytic cycle.
Step 1. Zinc activated water initiates a nucleophilic attack on the carbonyl of the beta-lactam ring, forming a tetrahedral intermediate that is stabilised by Tyr191.
Step 2. The tetrahedral intermediate then collapses and the nitrogen group then deprotonates an incoming water molecule.
Chemical components: intermediate terminated, overall product formed, bimolecular nucleophilic substitution, decyclisation, overall reactant used, intermediate formation, proton transfer
References: (PMID:17691780); (PMID:9811546); (PMID:10433708)

The enzyme is beta-lactamase (Class B1) (EC 3.5.2.6), M-CSA entry 258. Reference protein:  (P52700) of Stenotrophomonas maltophilia (Pseudomonas maltophilia) (Xanthomonas maltophilia).
The L1 metallo-beta-lactamase from Stenotrophomonas maltophilia is unique among beta-lactamases in that it is tetrameric. S. maltophilia has emerged as a significant hospital-derived pathogen of immunocompromised hosts such as cancer, cystic fibrosis and transplant patients. L1 is localised to the periplasm and hydrolyses carbapenem drugs, conferring antibiotic resistance. L1 is a Class B1 metallo-beta-lactamases as it binds two Zn(II) ions for the hydrolytic reaction, but its Zn2 binding site is different to most B1 type enzymes (it is also known as an L1 type 3 beta-lactamse).
